Alminoprofen (JP18/INN)
KEGG drug D01513
Also called: Minalfen (TN)

## Properties
Formula: C13H17NO2
Exact mass: 219.1259
Mol weight: 219.28

## Efficacy
Anti-inflammatory, COX inhibitor

## Targets
PTGS1 (COX1)
PTGS2 (COX2)

## Pathways of the targets
Arachidonic acid metabolism (hsa00590)

## Class
Anti-inflammatory
DG01504  Nonsteroidal anti-inflammatory drug (NSAID)
DG01908  Anti-inflammatory drug, propionic acid derivative

## Classification
Anatomical Therapeutic Chemical (ATC) classification > M MUSCULO-SKELETAL SYSTEM > M01 ANTIINFLAMMATORY AND ANTIRHEUMATIC PRODUCTS > M01A ANTIINFLAMMATORY AND ANTIRHEUMATIC PRODUCTS, NON-STEROIDS > M01AE Propionic acid derivatives > M01AE16 Alminoprofen
Classification of Japanese OTC drugs > Agents for nervous and sensory systems > 03 Antipyretic analgesic agents
Risk category of Japanese OTC drugs > Designated second-class OTC drugs > Inorganic and organic chemicals > Alminoprofen
Risk category of Japanese OTC drugs > Second-class OTC drugs > Inorganic and organic chemicals > Alminoprofen
Drug groups > Anti-inflammatory > DG01504  Nonsteroidal anti-inflammatory drug (NSAID) > DG01908  Anti-inflammatory drug, propionic acid derivative
Target-based classification of drugs > Enzymes > Oxidoreductases (EC1) > Prostaglandin synthase > PTGS1 (COX1)
Target-based classification of drugs > Enzymes > Oxidoreductases (EC1) > Prostaglandin synthase > PTGS2 (COX2)
Drugs listed in the Japanese Pharmacopoeia > Chemicals
Rx-to-OTC switch list in Japan [br08314.html]

## Comment
Propionic acid derivative
ATC code: M01AE16

## Cross-references
CAS: 39718-89-3
PubChem: 7848576
ChEBI: 31190
LigandBox: D01513
NIKKAJI: J16.728B
